Pathway: gluconeogenesis
Organism: Thiobacillus denitrificans (strain ATCC 25259 / T1)

Class: Carbohydrate biosynthesis

Member: Fructose-1,6-bisphosphatase class 1, gene fbp (Tbd_2577), UniProt Q3SFS6, EC 3.1.3.11
  beta-D-fructose 1,6-bisphosphate + H2O = beta-D-fructose 6-phosphate + phosphate [RHEA:11064]
  Cofactors: Mg(2+)
  Location: Cytoplasm
  Evidence for the pathway: by sequence model
Member: Glucose-6-phosphate isomerase 1, gene pgi1 (Tbd_0974), UniProt Q3SK65, EC 5.3.1.9
  alpha-D-glucose 6-phosphate = beta-D-fructose 6-phosphate [RHEA:11816]
  Location: Cytoplasm
  Evidence for the pathway: by sequence model
Member: Glucose-6-phosphate isomerase 2, gene pgi2 (Tbd_2063), UniProt Q3SH73, EC 5.3.1.9
  alpha-D-glucose 6-phosphate = beta-D-fructose 6-phosphate [RHEA:11816]
  Location: Cytoplasm
  Function: Catalyzes the reversible isomerization of glucose-6-phosphate to fructose-6-phosphate.
  Evidence for the pathway: by sequence model
Member: Triosephosphate isomerase, gene tpiA (Tbd_1140), UniProt Q3SJQ7, EC 5.3.1.1
  D-glyceraldehyde 3-phosphate = dihydroxyacetone phosphate [RHEA:18585]
  Location: Cytoplasm
  Evidence for the pathway: by sequence model
